Organism: Homo sapiens
Source: DisGeNet, disease

Members (88):
A2M, ABCB4, ACTA2, ADRA1A, AGT, ALAD, ALB, ANKS6, ARNT, ARRB1, ATP7B, C1QB, CCL2, CCN2, CD14, CD9, CHRM3, CNR1, CNR2, COL1A1, COL1A2, COL3A1, COL5A2, COMMD1, CP, CTNNB1, CYBA, CYP1A2, CYP27A1, CYP2R1, DHCR7, F2, F2R, F3, F5, FBN1, FGF2, FGF7, FGFR2, FLT1, GC, HDAC2, HGF, HSD11B2, IFNA13, IGFBP1, IGFBP2, IL6, JUND, KRT18
KRT8, LAMC2, LGALS1, LGALS3BP, LOX, LUM, MMP2, NFE2L2, NPC1, NPPA, PCOLCE, PLAU, PLOD2, REN, RGN, SERPINA1, SERPINA6, SERPING1, SERPINH1, SLC13A4, SLC17A2, SLC22A8, SLC30A10, SMAD3, SPARC, SPP1, STAT1, TAGLN2, TGFB1, TGFBR1, THBS1, TMEM67, TNFRSF1B, TRPM7, UNC93B1, VEGFA, VIM, VTN

Category: Fibrosis, Liver